A drug

[Properties]
Formula: C19H19FN2O3
Exact mass: 342.1380
Mol weight: 342.36

[Efficacy]
Dementia therapeutic agent, Monoamine oxidase B (MAO-B) inhibitor

[Targets]
MAOB

[Pathways of the targets]
Serotonergic synapse (hsa04726)
Dopaminergic synapse (hsa04728)

The drug described above: Sembragiline (USAN/INN)
KEGG drug D11224

[Classification]
Target-based classification of drugs > Enzymes > Oxidoreductases (EC1) > Amine oxidases > MAOB

[Comment]
Treatment of Alzheimer's disease

[Cross-references]
CAS: 676479-06-4
PubChem: 384585202
